Pathway: adenosylcobalamin biosynthesis
Organism: Synechococcus sp. (strain RCC307)

Class: Cofactor biosynthesis

Member: Cobyric acid synthase, gene cobQ (SynRCC307_1699), UniProt A5GUP3
  Function: Catalyzes amidations at positions B, D, E, and G on adenosylcobyrinic A,C-diamide. NH(2) groups are provided by glutamine, and one molecule of ATP is hydrogenolyzed for each amidation.
  Evidence for the pathway: by sequence model
